EC 1.14.11.11: hyoscyamine (6S)-dioxygenase (BRENDA) (part 1 of 2)
Synonyms: 6H6, AaH6H, AtH6H, H6H, HnH6H, hyoscyamine 6-hydroxylase, hyoscyamine 6beta-hydroxylase, hyoscyamine-6beta-hydroxylase, oxygenase, hyoscyamine 6beta-di-
KEGG pathways: Biosynthesis of secondary metabolites; Tropane, piperidine and pyridine alkaloid biosynthesis
MetaCyc pathways: superpathway of hyoscyamine (atropine) and scopolamine biosynthesis; tropane alkaloids biosynthesis

Hashimoto, T.; Yamada, Y. Purification and characterization of hyoscyamine 6 beta-hydroxylase from root cultures of Hyoscyamus niger L. Hydroxylase and epoxidase activities in the enzyme preparation (1987), Eur. J. Biochem., 164, 277-285.
Organisms: Hyoscyamus niger
Natural substrates and products: L-hyoscyamine + 2-oxoglutarate + O2 -> 6beta-hydroxyhyoscyamine + succinate + CO2 (enzyme is involved in biosynthetic pathway leading to scopolamine)
Substrates and products: 2-hydroxy-3-phenylpropionyltropine + 2-oxoglutarate + O2 -> 2-hydroxy-3-phenylpropionyl-6-hydroxytropine + succinate + CO2 (15% of the activity with L-hyoscyamine); 2-oxoglutarate + p-hydroxyatropine + O2 -> ? (26% of the activity with L-hyoscyamine); 2-oxoglutarate + trans-cinnamoyltropine + O2 -> succinate + trans-cinnamoyl-6-hydroxytropine + CO2 (39% of the activity with L-hyoscyamine); 3-hydroxy-3-phenylpropionyltropine + 2-oxoglutarate + O2 -> 3-hydroxy-3-phenylpropionyl-6-hydroxytropine + succinate + CO2 (56% of the activity with L-hyoscyamine); 6,7-dehydrohyoscyamine + 2-oxoglutarate + O2 -> scopolamine + succinate + CO2 (119% of the activity with L-hyoscyamine); apoatropine + 2-oxoglutarate + O2 -> 6-hydroxyapoatropine + succinate + CO2 (45% of the activity with L-hyoscyamine); isobutyltropine + 2-oxoglutarate + O2 -> ? (15% of the activity with L-hyoscyamine); L-homatropine + 2-oxoglutarate + O2 -> 6-hydroxyhomatropine + succinate + CO2 (81% of the activity with L-hyoscyamine); L-hyoscyamine + 2-oxoglutarate + O2 -> 6beta-hydroxyhyoscyamine + succinate + CO2; L-norhyoscyamine + 2-oxoglutarate + O2 -> 6-hydroxynorhyoscyamine + succinate + CO2 (81% of the activity with L-hyoscyamine); high specificity for 2-oxoglutarate in hydroxylation; noratropine-N-acetic acid + 2-oxoglutarate + O2 -> ? (17% of the activity with L-hyoscyamine); phenylacetyltropine + 2-oxoglutarate + O2 -> 6-hydroxyphenylacetyltropine + succinate + CO2 (81% of the activity with L-hyoscyamine); phenylalanyltropine + 2-oxoglutarate + O2 -> ? (8% of the activity with L-hyoscyamine)
Metals and ions: Fe2+ (activates)
Activators (+): 5,7-dimethyl-5,6,7,8-tetrahydropterin (partial activation); ascorbate (4 mM, 5.9fold stimulation); catalase (activation); dehydroascorbate (partial activation); dithiothreitol (partial activation); isoascorbate (partial activation)
Inhibitors (-): 1,10-phenanthroline (0.1 mM, 35% inhibition); 2,2'-dipyridyl (0.1 mM, 15% inhibition); 3,4-dihydroxybenzoate; 3,4-dihydroxycinnamate; 3,4-dihydroxymandelate; 3,4-Dihydroxyphenylacetate; 3,4-Dihydroxyphenylpropionate; 3-oxoglutaric acid; 5,7-dehydrohyoscyamine; Apoatropine; Bathocuproine (0.1 mM, 27% inhibition); Ca2+ (0.4 mM, 11% inhibition); Cd2+ (0.4 mM, complete inhibition); Co2+ (0.4 mM, complete inhibition); Cu2+ (0.4 mM, complete inhibition); diethyldithiocarbamate (0.1 mM, 37% inhibition); EDTA (0.1 mM, 67% inhibition); Fe3+ (0.4 mM, 28% inhibition); fumarate; Hg2+ (0.4 mM, 96% inhibition); L-Homatropine; Mn2+ (0.4 mM, 95% inhibition); Ni2+ (0.4 mM, 96% inhibition); nitroblue tetrazolium; Noratropine-N-acetic acid; Phenylacetyltropine; pyridine 2,3-dicarboxylate (competitive with respect to 2-oxoglutarate); Pyridine 2,4-dicarboxylate (competitive with respect to 2-oxoglutarate); Pyridine 3,4-dicarboxylate; Tiron (0.1 mM, 44% inhibition); Zn2+ (0.4 mM, complete inhibition)
Ki: 0.009 mM for Pyridine 2,4-dicarboxylate; 0.09 mM for Pyridine 3,4-dicarboxylate
KM: 0.01 mM for 6,7-Dehydrohyoscyamine; 0.035 mM for L-hyoscyamine; 0.043 mM for 2-oxoglutarate
Source tissue: root (culture)
Subunits: x * 39000 + x * 19000, SDS-PAGE
Molecular weight: 19000 Da (x * 39000 + x * 19000, SDS-PAGE); 39000 Da (x * 39000 + x * 19000, SDS-PAGE); 41000 Da (gel filtration)
pH optimum: 7.8
pH range: 6-9 (about 50% of maximal activity at pH 6.0 and pH 9.0)
Storage: -20°C, stable for more than 3 months

Matsuda, J.; Okabe, S.; Hashimoto, T.; Yamada, Y. Molecular cloning of hyoscyamine 6 beta-hydroxylase, a 2-oxoglutarate-dependent dioxygenase, from cultured roots of Hyoscyamus niger (1991), J. Biol. Chem., 266, 9460-9464.
Organisms: Hyoscyamus niger
Substrates and products: L-hyoscyamine + 2-oxoglutarate + O2 -> 6beta-hydroxyhyoscyamine + succinate + CO2
Source tissue: mRNA of the hydroxylase is absent in leaves, stems and cultured cells; root (culture)
Subunits: x * 38999, calculation from nucleotide sequence
Molecular weight: 38999 Da (x * 38999, calculation from nucleotide sequence)

Hashimoto, T.; Yamada, Y. Hyoscyamine 6beta-hydroxylase, a 2-oxoglutarate-dependent dioxygenase, an alkaloid-producing root cultures (1986), Plant Physiol., 81, 619-625.
Organisms: Atropa belladonna, Datura metel, Duboisia leichhardtii, Hyoscyamus albus, Hyoscyamus gyorffi, Hyoscyamus muticus, Hyoscyamus niger, Hyoscyamus pusillus
Substrates and products: L-hyoscyamine + 2-oxoglutarate + O2 -> 6beta-hydroxyhyoscyamine + succinate + CO2 [Atropa belladonna, Duboisia leichhardtii, Hyoscyamus muticus, Hyoscyamus pusillus, Hyoscyamus albus, Datura metel, Hyoscyamus gyorffi]; L-hyoscyamine + 2-oxoglutarate + O2 -> 6beta-hydroxyhyoscyamine + succinate + CO2 (only the L-isomer of hyoscyamine serves as substrate, D-hyoscyamine is nearly inactive) [Hyoscyamus niger]
Metals and ions: Fe2+ (required) [Atropa belladonna, Duboisia leichhardtii, Hyoscyamus niger, Hyoscyamus muticus, Hyoscyamus pusillus, Hyoscyamus albus, Datura metel, Hyoscyamus gyorffi]
Activators (+): acetone (10% v/v, activation) [Atropa belladonna, Duboisia leichhardtii, Hyoscyamus niger, Hyoscyamus muticus, Hyoscyamus pusillus, Hyoscyamus albus, Datura metel, Hyoscyamus gyorffi]; ascorbate (required) [Atropa belladonna, Duboisia leichhardtii, Hyoscyamus niger, Hyoscyamus muticus, Hyoscyamus pusillus, Hyoscyamus albus, Datura metel, Hyoscyamus gyorffi]; catalase (activation) [Atropa belladonna, Duboisia leichhardtii, Hyoscyamus niger, Hyoscyamus muticus, Hyoscyamus pusillus, Hyoscyamus albus, Datura metel, Hyoscyamus gyorffi]; dithiothreitol (activation) [Atropa belladonna, Duboisia leichhardtii, Hyoscyamus niger, Hyoscyamus muticus, Hyoscyamus pusillus, Hyoscyamus albus, Datura metel, Hyoscyamus gyorffi]
KM: 0.017 mM for L-hyoscyamine [Hyoscyamus niger]; 0.057 mM for 2-oxoglutarate [Hyoscyamus niger]
Source tissue: root (culture) [Atropa belladonna, Duboisia leichhardtii, Hyoscyamus niger, Hyoscyamus muticus, Hyoscyamus pusillus, Hyoscyamus albus, Datura metel, Hyoscyamus gyorffi]
Organic solvents: Acetone (10% v/v, activation) [Atropa belladonna, Duboisia leichhardtii, Hyoscyamus niger, Hyoscyamus muticus, Hyoscyamus pusillus, Hyoscyamus albus, Datura metel, Hyoscyamus gyorffi]
Purification: partial [Hyoscyamus niger]

Rocha, P.; Stenzel, O.; Parr, A.; Walton, N.; Christou, P.; Drager, B.; Leech, M.J. Functional expression of tropinone reductase I (trI) and hyoscyamine-6beta-hydroxylase (h6h) from Hyoscyamus niger in Nicotiana tabacum (2002), Plant Sci., 162, 905-913.
Organisms: Hyoscyamus niger
Substrates and products: L-hyoscyamine + 2-oxoglutarate + O2 -> 6beta-hydroxyhyoscyamine + succinate + CO2
Cloning: cDNA from Hyoscyamus niger is simultaneously introduced into Nicotiana tabacum using particle bombardment and expressed under the control of the CaMV 35S promoter

Yun, D.J.; Hashimoto, T.; Yamada, Y. Transgenic tobacco plants with two consecutive oxidation reactions catalyzed by hyoscyamine 6b-hydroxylase (1993), Biosci. Biotechnol. Biochem., 57, 502-503.
Organisms: Hyoscyamus niger
Natural substrates and products: L-hyoscyamine + 2-oxoglutarate + O2 -> 6beta-hydroxyhyoscyamine + succinate + CO2 (the enzyme catalyzes two consecutive oxidation reactions leading from hyoscyamine to scopolamine)
Substrates and products: 6beta-hydroxyhyoscyamine -> scopolamine (weak epoxidase activity, 2-5% of the hydroxylase activity); L-hyoscyamine + 2-oxoglutarate + O2 -> 6beta-hydroxyhyoscyamine + succinate + CO2

Suzuki, K.I.; Yun, D.J.; Chen, X.Y.; Yamada, Y.; Hashimoto, T. An Atropa belladonna hyoscyamine 6beta-hydroxylase gene is differentially expressed in the root pericycle and anthers (1999), Plant Mol. Biol., 40, 141-152.
Organisms: Atropa belladonna
Substrates and products: L-hyoscyamine + 2-oxoglutarate + O2 -> 6beta-hydroxyhyoscyamine + succinate + CO2
Source tissue: anther; no activity in stem, leaf, pistil, petal and sepal tissue; pericycle (of root); pollen mother cell; root (culture); root (native)

Matsuda, J.; Hashimoto, T.; Yamada, Y. Analysis of active-site residues in hyoscyamine 6beta-hydroxylase (1997), Plant Biotechnol., 14, 51-57.
Organisms: Hyoscyamus niger
Substrates and products: L-hyoscyamine + 2-oxoglutarate + O2 -> 6beta-hydroxyhyoscyamine + succinate + CO2
Variants: D219H (inactive mutant enzyme); D219N (inactive mutant enzyme); H217Q (inactive mutant enzyme); H66Q (mutant enzyme has 97% of the activity of the wild-type enzyme); S274Q (inactive mutant enzyme)
Cloning: expression in Escherichia coli as a fusion protein to maltose-binding protein

Palazon, J.; Moyano, E.; Cusido, R.M.; Bonfill, M.; Oksman-Caldentey, K.M.; Pinol, M.T. Alkaloid production in Duboisia hybrid hairy roots and plants overexpressing the h6h gene (2003), Plant Sci., 165, 1289-1295.
Organisms: Hyoscyamus niger
Natural substrates and products: (6S)-6-hydroxyhyoscyamine + 2-oxoglutarate + O2 -> scopolamine + succinate + CO2; L-hyoscyamine + 2-oxoglutarate + O2 -> 6beta-hydroxyhyoscyamine + succinate + CO2
Cloning: the gene encoding hyosyamine 6-hydroxylase is placed under the regulation of the CaMV 35S promoter and introduced into the genome of a scopolamine-rich Duboisia hybrid by a binary vector system using Agrobacterium rhizogenes strain LBA9402. The scopolamine levels in the resulting engineered hairy root lines increases up to three times compared to wild-type hairy roots, but there is no clear increase in the engineered regenerated plants

Kang, S.M.; Jung, H.Y.; Kang, Y.M.; Yun, D.J.; Bahk, J.D.; Yang, J.k.; Choi, M.S. Effects of methyl jasmonate and salicylic acid on the production of tropane alkaloids and the expression of PMT and H6H in adventitious root cultures of Scopolia parviflora (2004), Plant Sci., 166, 745-751.
Organisms: Scopolia parviflora
Natural substrates and products: methyl jasmonate and salicylic acid increase the expression of the enzyme
Source tissue: root (cell culture, methyl jasmonate and salicylic acid increase the expression of the enzyme)
Names used: 6H6

Liu, T.; Zhu, P.; Cheng, K.D.; Meng, C.; He, H.X. Molecular cloning, expression and characterization of hyoscyamine 6beta-hydroxylase from hairy roots of Anisodus tanguticus (2005), Planta Med., 71, 249-253.
Organisms: Anisodus tanguticus
Protein: Q6V0J1
Natural substrates and products: (6S)-6-hydroxyhyoscyamine + 2-oxoglutarate + O2 -> scopolamine + succinate + CO2 (key enzyme in the biosynthesis pathway of scopolamine); L-hyoscyamine + 2-oxoglutarate + O2 -> 6beta-hydroxyhyoscyamine + succinate + CO2 (key enzyme in the biosynthesis pathway of scopolamine)
Substrates and products: (6S)-6-hydroxyhyoscyamine + 2-oxoglutarate + O2 -> scopolamine + succinate + CO2; (6S)-hydroxyhyoscyamine + succinate + CO2 <=> L-hyoscyamine + 2-oxoglutarate + O2; L-hyoscyamine + 2-oxoglutarate + O2 -> 6beta-hydroxyhyoscyamine + succinate + CO2
Metals and ions: Fe2+ (without addition of Fe2+, only 1.3% of the activity is detected)
Inhibitors (-): Ca2+ (5 mM, complete inhibition); Cu2+ (5 mM, complete inhibition); EDTA (5 mM, 61% inhibition); Fe3+ (5 mM, 65% inhibition); Mg2+ (5 mM, 14% inhibition); Mn2+ (5 mM, complete inhibition); Ni2+ (5 mM, 64% inhibition); Zn2+ (5 mM, 66% inhibition)
KM: 0.0151 mM for hyoscyamine (pH 7.4); 0.017 mM for (6S)-hydroxyhyoscyamine (pH 7.4)
Source tissue: root (hairy root)
pH optimum: 7.4
pH range: 5-7.4 (pH 5.0: 20% of maximal activity, pH 7.4: optimum)
Temperature optimum: 30 °C
Cloning: expression in Escherichia coli
Purification: recombinant enzyme
Names used: AtH6H

Zarate, R.; el Jaber-Vazdekis, N.; Medina, B.; Ravelo, A.G. Tailoring tropane alkaloid accumulation in transgenic hairy roots of Atropa baetica by over-expressing the gene encoding hyoscyamine 6beta-hydroxylase (2006), Biotechnol. Lett., 28, 1271-1277.
Organisms: Hyoscyamus niger
Substrates and products: (6S)-6-hydroxyhyoscyamine + 2-oxoglutarate + O2 => scopolamine + succinate + CO2
Source tissue: root
Cloning: expressed in Atropa baetica
Names used: H6H; hyoscyamine 6beta-hydroxylase

Rahman, L.u.; Kitamura, Y.; Yamaguchi, J.; Mukai, M.; Akiyama, K.; Yamamoto, H.; Muranaka, T.; Ikenaga, T. Exogenous plant H6H but not bacterial HCHL gene is expressed in Duboisia leichhardtii hairy roots and affects tropane alkaloid production (2006), Enzyme Microb. Technol., 39, 1183-1189.
Organisms: Hyoscyamus niger
Substrates and products: (6S)-6-hydroxyhyoscyamine + 2-oxoglutarate + O2 => scopolamine + succinate + CO2; L-hyoscyamine + 2-oxoglutarate + O2 => 6beta-hydroxyhyoscyamine + succinate + CO2
Source tissue: root
Cloning: expressed in Duboisia leichhardtii
Names used: H6H; hyoscyamine 6beta-hydroxylase

Haekkinen, S.T.; Moyano, E.; Cusido, R.M.; Palazon, J.; Pinol, M.T.; Oksman-Caldentey, K.M. Enhanced secretion of tropane alkaloids in Nicotiana tabacum hairy roots expressing heterologous hyoscyamine-6beta-hydroxylase (2005), J. Exp. Bot., 56, 2611-2618.
Organisms: Hyoscyamus niger
Substrates and products: (6S)-6-hydroxyhyoscyamine + 2-oxoglutarate + O2 => scopolamine + succinate + CO2
Source tissue: root
Cloning: expressed in Nicotiana tabacum and Hyoscyamus muticus
Names used: H6H; hyoscyamine 6beta-hydroxylase

Kai, G.; Chen, J.; Li, L.; Zhou, G.; Zhou, L.; Zhang, L.; Chen, Y.; Zhao, L. Molecular cloning and characterization of a new cDNA encoding hyoscyamine 6beta-hydroxylase from roots of Anisodus acutangulus (2007), J. Biochem. Mol. Biol., 40, 715-722.
Organisms: Anisodus acutangulus
Protein: A2IBI0
Source tissue: leaf; enzyme is constitutively expressed in all tissues examined; root; stem
Subunits: x * 38700, SDS-PAGE
Molecular weight: 38700 Da (x * 38700, SDS-PAGE)
pI: 5.1 (calculated)

Cardillo, A.B.; Talou, J.R.; Giulietti, A.M. Expression of Brugmansia candida hyoscyamine 6beta-hydroxylase gene in Saccharomyces cerevisiae and its potential use as biocatalyst (2008), Microb. Cell Fact., 7, 17.
Organisms: Brugmansia x candida
Protein: B2CNC8
Substrates and products: (6S)-6-hydroxyhyoscyamine + 2-oxoglutarate + O2 -> scopolamine + succinate + CO2
Variants: functional expression in Saccharomyces cerevisiae as tagged and untagged proteins. The untagged form is about 3-fold as active as the tagged protein
Cloning: expression in Saccharomyces cerevisiae in tagged and untagged form

Higa, A.; Miyamoto, E.; Rahman, L.u.; Kitamura, Y. Root tip-dependent, active riboflavin secretion by Hyoscyamus albus hairy roots under iron deficiency (2008), Plant Physiol. Biochem., 46, 452-460.
Organisms: Hyoscyamus albus
Substrates and products: hyoscyamine + O2 + 2-oxoglutarate + O2 -> scopolamine + succinate + CO2
Metals and ions: Fe2+ (dependent, about 25-30% decreased production of scopolamine and hyoscyamine in absence of iron in medium)
Source tissue: hairy root (infection with Agrobacterium rhizogenes)
Cloning: transformation through Agrobacterium rhizogenes infection
Names used: H6H; hyoscyamine 6beta-hydroxylase

Jaber-Vazdekis, N.; Gonzalez, C.; Ravelo, A.G.; Zarate, R. Cloning, characterization and analysis of expression profiles of a cDNA encoding a hyoscyamine 6beta-hydroxylase (H6H) from Atropa baetica Willk (2009), Plant Physiol. Biochem., 47, 20-25.
Organisms: Atropa baetica
Protein: A9Q1G4
Substrates and products: 6beta-hydroxyhyoscyamine + ? -> scopolamine + ?; L-hyoscyamine + 2-oxoglutarate + O2 -> 6beta-hydroxyhyoscyamine + succinate + CO2
Source tissue: root
Cloning: expression in Escherichia coli XL1B
Names used: H6H; hyoscyamine 6beta-hydroxylase

Pramod, K.K.; Singh, S.; Jayabaskaran, C. Biochemical and structural characterization of recombinant hyoscyamine 6beta-hydroxylase from Datura metel L (2010), Plant Physiol. Biochem., 48, 966-970.
Organisms: Datura metel
Natural substrates and products: L-hyoscyamine + 2-oxoglutarate + O2 -> (6S)-hydroxyhyoscyamine + succinate + CO2 (product: H6H produces 6beta-hydroxyhyoscyamine and its derivative, scopolamine, the DmrH6H epoxidase activity is low compared to the hydroxylase activity)
Substrates and products: L-hyoscyamine + 2-oxoglutarate + O2 -> (6S)-hydroxyhyoscyamine + succinate + CO2 (the binding of the substrates, hyoscyamine and 2-oxoglutarate, to the enzyme induces significant conformational changes; product: H6H produces 6beta-hydroxyhyoscyamine and its derivative, scopolamine, the DmrH6H epoxidase activity is low compared to the hydroxylase activity)
Metals and ions: Fe2+
KM: 0.05 mM for 2-oxoglutarate (pH 7.8, 30°C, recombinant enzyme); 0.05 mM for L-hyoscyamine (pH 7.8, 30°C, recombinant enzyme)
Function: metabolism (hyoscyamine 6b-hydroxylase, H6H, is an important enzyme in the biosynthesis of tropane alkaloids. It catalyzes the hydroxylation of hyoscyamine to give 6beta-hydroxyhyoscyamine and its epoxidation in the biosynthetic pathway leading to scopolamine. The DmrH6H epoxidase activity Is low compared to the hydroxylase activity)
Subunits: x * 39000, recombinant His-tagged enzyme, SDS-PAGE
Molecular weight: 39000 Da (x * 39000, recombinant His-tagged enzyme, SDS-PAGE)
pH optimum: 7.8 (assay at)
Temperature optimum: 30 °C (assay at)
Cloning: DmH6H gene, expression of the His-tagged enzyme in Escherichia coli
Purification: recombinant His-tagged enzyme from Escherichia coli by nickel affinity chromatography
Names used: H6H; hyoscyamine 6beta-hydroxylase

Li, J.; van Belkum, M.J.; Vederas, J.C. Functional characterization of recombinant hyoscyamine 6beta-hydroxylase from Atropa belladonna (2012), Bioorg. Med. Chem., 20, 4356-4363.
Organisms: Atropa belladonna
Reaction and mechanism: L-hyoscyamine + 2-oxoglutarate + O2 = (6S)-hydroxyhyoscyamine + succinate + CO2 (proposed mechanism of epoxidation catalyzed by the enzyme, overview)
Natural substrates and products: L-hyoscyamine + 2-oxoglutarate + O2 -> (6S)-hydroxyhyoscyamine + succinate + CO2; hyoscyamine 6beta-hydroxylase, a 2-oxoglutarate-dependent dioxygenase, converts L-hyoscyamine to its 6,7-epoxy derivative, scopolamine, in two sequential steps. 6,7-Dehydrohyoscyamine, a potential precursor for the last step of epoxidation, is an obligatory intermediate in the biosynthesis of scopolamine
Substrates and products: 8-methyl-8-azabicyclo[3.2.1]octan-3-yl 2-(4-(dimethylamino)phenyl)acetate + 2-oxoglutarate + O2 -> ?; 8-methyl-8-azabicyclo[3.2.1]octan-3-yl benzoate + 2-oxoglutarate + O2 -> ?; hyoscyamine 6beta-hydroxylase, a 2-oxoglutarate-dependent dioxygenase, converts L-hyoscyamine to its 6,7-epoxy derivative, scopolamine, in two sequential steps. The catalytic efficiency of AbH6H, especially for the second oxidation, which is the reaction of EC 1.14.11.14, is low. The epoxidation step is much slower than the hydroxylation step. Substrate analogues 1-methylpiperidin-4-yl 2-phenylacetate, 8-methyl-8-azabicyclo[3.2.1]octan-3-yl 3-phenylpropanoate, 8-oxabicyclo[3.2.1]octan-3-yl 2-phenylacetate, and 4 are no substrates for the enzyme
Inhibitors (-): (1R,2R,4S,5S,7s)-7-{[(2S)-3-hydroxy-2-phenylpropanoyl]oxy}-9,9-dimethyl-3-oxa-9-azoniatricyclo[3.3.1.02,4]nonane (slight inhibition by the substrate analogue); 1-methylpiperidin-4-yl 2-phenylacetate; 6,7-Dehydrohyoscyamine; 8-methyl-8-azabicyclo[3.2.1]octan-3-yl 2-(4-(dimethylamino)phenyl)acetate; 8-methyl-8-azabicyclo[3.2.1]octan-3-yl 3-phenylpropanoate; 8-methyl-8-azabicyclo[3.2.1]octan-3-yl benzoate; 8-oxabicyclo[3.2.1]octan-3-yl 2-phenylacetate; synthesis and inhibitory potencies of substrate analogues, overview. No inhibition by substrate analogues 1-methylpiperidin-4-yl 2-phenylacetate, 8-methyl-8-azabicyclo[3.2.1]octan-3-yl 3-phenylpropanoate, and 8-oxabicyclo[3.2.1]octan-3-yl 2-phenylacetate
KM: 0.0521 mM for L-hyoscyamine (pH 7.6, 34°C, recombinant enzyme)
Function: the nitrogen atom in the tropane ring of L-hyoscyamine plays an important role in substrate recognition. Proposed mechanism of epoxidation catalyzed by H6H, overview
Subunits: monomer (1 * 39238, recombinant enzyme, mass spectrometry, 1 * 39369, sequence calculation)
Molecular weight: 39238 Da (1 * 39238, recombinant enzyme, mass spectrometry, 1 * 39369, sequence calculation); 39369 Da (1 * 39238, recombinant enzyme, mass spectrometry, 1 * 39369, sequence calculation)
pH optimum: 7.6 (recombinant enzyme)
Temperature optimum: 34 °C (recombinant enzyme)
Storage: -20°C, purified recombinant enzyme, 20 mM phosphate, 2 months, loss of approximately 20% of activity; 4°C, purified recombinant enzyme, 20 mM phosphate, 4 days, loss of over 50% activity
Cloning: DNA and amino acid sequence determination and analysis, overexpression of N- or C-terminally His-tagged enzyme in Escherichia coli strain BL21 (DE3), AbH6H loses of the first amino acid methionine during transcription
Purification: recombinant N- or C-terminally His-tagged from Escherichia coli by nickel affinity chromatography
Names used: H6H; hyoscyamine 6beta-hydroxylase

Kai, G.; Liu, Y.; Wang, X.; Yang, S.; Fu, X.; Luo, X.; Liao, P. Functional identification of hyoscyamine 6beta-hydroxylase from Anisodus acutangulus and overproduction of scopolamine in genetically-engineered Escherichia coli (2011), Biotechnol. Lett., 33, 1361-1365.
Organisms: Anisodus acutangulus
Natural substrates and products: L-hyoscyamine + 2-oxoglutarate + O2 -> (6S)-hydroxyhyoscyamine + succinate + CO2
Substrates and products: the enzyme also catalyzes the reaction of EC 1.14.11.14
Function: metabolism (hyoscyamine 6beta-hydroxylase converts hyoscyamine to scopolamine in the last step of scopolamine biosynthetic pathway)
Subunits: x * 64000, recombinant GST-tagged enzyme, SDS-PAGE, x * 43000, recombinant His-tagged enzyme, SDS-PAGE
Molecular weight: 43000 Da (x * 64000, recombinant GST-tagged enzyme, SDS-PAGE, x * 43000, recombinant His-tagged enzyme, SDS-PAGE); 64000 Da (x * 64000, recombinant GST-tagged enzyme, SDS-PAGE, x * 43000, recombinant His-tagged enzyme, SDS-PAGE)
Cloning: DNA and amino acid sequence determination and analysis, overexpression of N-terminally His- or GST-tagged enzyme in Escherichia coli strain BL21 (DE3)
Purification: recombinant N-terminally His- or GST-tagged enzyme from Escherichia coli strain BL21 (DE3) by nickel or glutathione affinity chromatography, respectively
Names used: H6H; hyoscyamine 6beta-hydroxylase

Kai, G.; Zhang, A.; Guo, Y.; Li, L.; Cui, L.; Luo, X.; Liu, C.; Xiao, J. Enhancing the production of tropane alkaloids in transgenic Anisodus acutangulus hairy root cultures by over-expressing tropinone reductase I and hyoscyamine-6beta-hydroxylase (2012), Mol. Biosyst., 8, 2883-2890.
Organisms: Anisodus acutangulus
Protein: A2IBI0
Natural substrates and products: L-hyoscyamine + 2-oxoglutarate + O2 -> (6S)-hydroxyhyoscyamine + succinate + CO2
Substrates and products: the enzyme also catalyzes the reaction of EC 1.14.11.14
Function: metabolism (the enzyme is involved in biosynthesis pathway of tropane alkaloids catalyzing two oxidation steps to form scopolamine from hyoscyamine, overview, cf. EC 1.14.11.14)
Source tissue: hairy root
Variants: enhanced production of tropane alkaloids in transgenic Anisodus acutangulus hairy root cultures by overexpressing tropinone reductase I and hyoscyamine-6beta-hydroxylase Agrobacterium-mediated gene transfer technology, quantification of tropan alkaloid contents in transgenic lines, overview
Cloning: overexpression of the enzyme in hairy roots of transgenic Anisodus acutangulus using Agrobacterium tumefaciens strain C58C1 transfection method, coexpression with tropinone reductase I
Application: pharmacology (tropane alkaloids including hyoscyamine, anisodamine, scopolamine and anisodine, are used medicinally as anticholinergic agents with increasing market demand, improvement of production by metabolic engineering introduction of genes encoding the branch-controlling enzyme tropinone reductase I and the downstream rate-limiting enzyme hyoscyamine-6beta-hydroxylase)
Names used: H6H; hyoscyamine-6beta-hydroxylase

Vakili, B.; Karimi, F.; Sharifi, M.; Behmanesh, M. Chromium-induced tropane alkaloid production and H6H gene expression in Atropa belladonna L. (Solanaceae) in vitro-propagated plantlets (2012), Plant Physiol. Biochem., 52, 98-103.
Organisms: Atropa belladonna
Protein: H6H (Q9XJ43) (collected from Sari-Garmestan of Mazandaran province in the North of Iran, gene h6h)
Natural substrates and products: L-hyoscyamine + 2-oxoglutarate + O2 -> (6S)-hydroxyhyoscyamine + succinate + CO2
Substrates and products: the enzyme also catalyzes the reaction of EC 1.14.11.14
Metals and ions: Fe2+ (required for activity)
Activators (+): ascorbate (required for activity)
Function: evolution (the enzyme is a member of the 2-oxoglutarate-dependent dioxygenase family); metabolism (hyoscyamine 6b-hydroxylase catalyzes two consecutive oxidation reactions. The first reaction is the hydroxylation of hyoscyamine to 6beta-hydroxyhyoscyamine and the second is epoxidation of 6beta-hydroxyhyoscyamine yielding scopolamine, EC 1.14.11.14, the final metabolite in the tropane alkaloid biosynthetic pathway); the transcript level of H6H increased under chromium treatment. This treatment also increases hyoscyamine and scopolamine contents, phenotype with decreased the growth parameters (weights and lengths of the plantlets) and chlorophyll contents and increased proline contents, overview
Expression: up-regulated (trivalent chromium, as KCr(SO4)2, induces the enzyme expression at 1 mM)
Source tissue: root; shoot
Names used: H6H; hyoscyamine 6beta-hydroxylase

Dehghan, E.; Shahriari Ahmadi, F.; Ghotbi Ravandi, E.; Reed, D.W.; Covello, P.S.; Bahrami, A.R. An atypical pattern of accumulation of scopolamine and other tropane alkaloids and expression of alkaloid pathway genes in Hyoscyamus senecionis (2013), Plant Physiol. Biochem., 70, 188-194.
Organisms: Hyoscyamus senecionis
Protein: H6H (J7HDC2) (gene h6h)
Natural substrates and products: L-hyoscyamine + 2-oxoglutarate + O2 -> (6S)-hydroxyhyoscyamine + succinate + CO2
Substrates and products: the enzyme also catalyzes the reaction of EC 1.14.11.14
Function: evolution (the enzyme belongs to the 2-oxoglutarate-depedent dioxygenase family); metabolism (the enzyme catalyzes the last two steps in the scopolamine biosynthetic pathway performing two consecutive oxidation reactions including the hydroxylation of hyoscyamine to 6beta-hydroxyhyoscyamine and the epoxidation of 6beta-hydroxyhyoscyamine to yield scopolamine. Biosynthesis pathway of tropane alkaloids, overview)
Source tissue: flower; leaf; H6H tissue expression analysis, overview; rhizome; root; stem
Subunits: x * 39015, sequence calculation
Molecular weight: 39015 Da (x * 39015, sequence calculation)
pI: 5.08 (sequence calculation)
Cloning: gene h6h, DNA and amino acid sequence determination and analysis, sequence comparisons and phylogenetic tree, gene expression profiling and real-time RT-PCR analysis
Names used: H6H; hyoscyamine 6beta-hydroxylase

Cardillo, A.; Perassolo, M.; Sartuqui, M.; Rodri­guez Talou, J.; Giulietti, A. Production of tropane alkaloids by biotransformation using recombinant Escherichia coli whole cells (2017), Biochem. Eng. J., 125, 180-189 .
Organisms: Brugmansia x candida
Protein: B2CNC8
Cloning: the h6hcDNA is amplified from Brugmansia candida total RNA preparations, it is inserted in frame to the trx tag into the pET32a(+) vector. Escherichia coli Origami strains are used as host for the expression. Produce of high quantities of a soluble and functional enzyme
Application: drug development tropane alkaloids, such as hyoscyamine, 6-hydroxyhyoscyamine and scopolamine, are secondary metabolites that are traditionally applied in medicine due to their anticholinergic activity. An alternative strategy for the production of the most valuable alkaloids, 6beta-hydroxyhyoscyamine and scopolamine, using Escherichia coli harboring the hyoscyamine-6beta-hydroxylase enzyme as biocatalysts is developed

Cao, Y.D.; He, Y.C.; Li, H.; Kai, G.Y.; Xu, J.H.; Yu, H.L. Efficient biosynthesis of rare natural product scopolamine using E. coli cells expressing a S14P/K97A mutant of hyoscyamine 6beta-hydroxylase AaH6H (2015), J. Biotechnol., 211, 123-129 .
Organisms: Anisodus acutangulus
Protein: A2IBI0
Natural substrates and products: L-hyoscyamine + 2-oxoglutarate + O2 -> (6S)-hydroxyhyoscyamine + succinate + CO2 (the enzyme catalyzes the hydroxylation of (-)-hyoscyamine and the subsequent epoxidation of 6beta-hydroxyhyoscyamine to form scopolamine, a natural alkaloid)
Substrates and products: L-hyoscyamine + 2-oxoglutarate + O2 -> (6S)-hydroxyhyoscyamine + succinate + CO2
KM: 0.0348 mM for L-hyoscyamine (pH 8.0, 35°C, mutant enzyme S14P/K97A); 0.0416 mM for L-hyoscyamine (pH 8.0, 35°C)
kcat: 1 s-1 for L-hyoscyamine (pH 8.0, 35°C, wild-type enzyme); 3.9 s-1 for L-hyoscyamine (pH 8.0, 35°C, mutant enzyme S14P/K97A)
kcat/KM: 24.04 mM-1 s-1 for L-hyoscyamine (pH 8.0, 35°C); 112.1 mM-1 s-1 for L-hyoscyamine (pH 8.0, 35°C, mutant enzyme S14P/K97A)
Function: metabolism (the enzyme catalyzes the hydroxylation of (-)-hyoscyamine and the subsequent epoxidation of 6beta-hydroxyhyoscyamine to form scopolamine, a natural alkaloid)
Variants: K97A (the shows a 3.3fold improved hydroxylation activity compared with the wild-type enzyme); K97E (the shows a 2.7fold improved hydroxylation activity compared with the wild-type enzyme); K97G (the shows a 1.7fold improved hydroxylation activity compared with the wild-type enzyme); S14H (the shows a 2.4fold improved hydroxylation activity compared with the wild-type enzyme); S14P (the shows a 3.7fold improved hydroxylation activity compared with the wild-type enzyme); S14P/K97A (double mutant shows a 4.4fold improved hydroxylation activity compared with the wild-type enzyme, and the in vivo epoxidation activity is also improved by 2.3times. With this mutant, in a 5 l bioreactor with a working volume of 3 l, scopolamine is produced via a single-enzyme-mediated two-step transformation from hyoscyamine of 500 mg/l in 97% yield (1.068 g))
pH optimum: 8 (assay at)
Temperature optimum: 35 °C (assay at)
Cloning: expression of wild-type and mutant enzymes in Escherichia coli
Names used: AaH6H; hyoscyamine 6beta-hydroxylase

Xia, K.; Liu, X.; Zhang, Q.; Qiang, W.; Guo, J.; Lan, X.; Chen, M.; Liao, Z. Promoting scopolamine biosynthesis in transgenic Atropa belladonna plants with pmt and h6h overexpression under field conditions (2016), Plant Physiol. Biochem., 106, 46-53 .
Organisms: Hyoscyamus niger
Protein: H6H (P24397)
Cloning: T1 progeny of transgenic Atropa belladonna, in which putrescine N-methyltransferase (EC 2.1.1.53) from Nicotiana tabacum (NtPMT) and hyoscyamine 6beta-hydroxylase (EC 1.14.11.14) from Hyoscyamus niger (HnH6H) are overexpressed, are established to investigate tropane alkaloids biosynthesis and distribution in ripe fruits, leaves, stems, primary roots and secondary roots under field conditions. Both NtPMT and HnH6H are detected at the transcriptional level in transgenic plants, whereas they are not detected in wild-type plants. Metabolically engineered Atropa belladonna based on overexpressing NtPMT and HnH6H shows a chemotype of rich scopolamine that greatly improves the commercial and pharmaceutical properties of Atropa belladonna
Names used: HnH6H